A human signalling or metabolic network element (an asterisk marks a variant)

Definition
NRG -- ERBB3 -- ERBB2 -> (SHC+GRB2) -> SOS -> RAS -> RAF -> MEK -> ERK

Steps
1) NRG (NRG1, NRG2) binds ERBB3.
2) ERBB3 binds ERBB2.
3) ERBB2 activates (SHC+GRB2) (SHC1+GRB2).
4) (SHC+GRB2) activates SOS (SOS1, SOS2).
5) SOS activates RAS (HRAS, KRAS, NRAS).
6) RAS activates RAF (ARAF, BRAF, RAF1).
7) RAF activates MEK (MAP2K1, MAP2K2).
8) MEK activates ERK (MAPK1, MAPK3).

Genes
NRG1; neuregulin 1 (GeneID 3084)
NRG2; neuregulin 2 (GeneID 9542)
ERBB3; erb-b2 receptor tyrosine kinase 3 (GeneID 2065)
ERBB2; erb-b2 receptor tyrosine kinase 2 (GeneID 2064)
SHC1; SHC adaptor protein 1 (GeneID 6464)
GRB2; growth factor receptor bound protein 2 (GeneID 2885)
SOS1; SOS Ras/Rac guanine nucleotide exchange factor 1 (GeneID 6654)
SOS2; SOS Ras/Rho guanine nucleotide exchange factor 2 (GeneID 6655)
HRAS; HRas proto-oncogene, GTPase (GeneID 3265)
KRAS; KRAS proto-oncogene, GTPase (GeneID 3845)
NRAS; NRAS proto-oncogene, GTPase (GeneID 4893)
ARAF; A-Raf proto-oncogene, serine/threonine kinase (GeneID 369)
BRAF; B-Raf proto-oncogene, serine/threonine kinase (GeneID 673)
RAF1; Raf-1 proto-oncogene, serine/threonine kinase (GeneID 5894)
MAP2K1; mitogen-activated protein kinase kinase 1 (GeneID 5604)
MAP2K2; mitogen-activated protein kinase kinase 2 (GeneID 5605)
MAPK1; mitogen-activated protein kinase 1 (GeneID 5594)
MAPK3; mitogen-activated protein kinase 3 (GeneID 5595)

This network is NRG-ERBB2/ERBB3 pathway (RAS-ERK signaling).
KEGG network element N01874, Homo sapiens
Type: Reference

Network maps
NRG-ERBB signaling (nt06543)

Pathways
ErbB signaling pathway (hsa04012)

References
Black LE et al. Mechanisms of Receptor Tyrosine-Protein Kinase ErbB-3 (ERBB3) Action in Human Neoplasia. Am J Pathol 189:1898-1912 (2019) doi:10.1016/j.ajpath.2019.06.008
Zhang C et al. Oncogenic Neuregulin 1 gene (NRG1) fusions in cancer: A potential new therapeutic opportunities. Biochim Biophys Acta Rev Cancer 1877:188707 (2022) doi:10.1016/j.bbcan.2022.188707
Kucharczyk T et al. NRG1 Gene Fusions-What Promise Remains Behind These Rare Genetic Alterations? A Comprehensive Review of Biology, Diagnostic Approaches, and Clinical  Implications. Cancers (Basel) 16:2766 (2024) doi:10.3390/cancers16152766
